LACTB2-AS1 (Homo sapiens): relations recorded in Comparative Toxicogenomics Database

LACTB2-AS1 is affected by aristolochic acid A [PMID 33212167]; bisphenol A [PMID 31601247].